MNXR171367: reaction in the MetaNetX namespace

Reaction: L-cysteinyl-[protein] (MNXM1089926) + tetradecanoyl-CoA (MNXM1104283) = S-tetradecanoyl-L-cysteinyl-[protein] (MNXM1091072) + CoA (MNXM727276)
Not balanced or not checked.
Compounds:
- L-cysteinyl-[protein] (MNXM1089926; rheaG:10131)
- tetradecanoyl-CoA (MNXM1104283; chebi:57385), C35H58N7O17P3S, charge -4, SMILES CCCCCCCCCCCCCC(=O)SCCNC(=O)CCNC(=O)[C@H](O)C(C)(C)COP(=O)([O-])OP(=O)([O-])OC[C@H]1O[C@@H](N2C=NC3=C2N=CN=C3N)[C@H](O)[C@@H]1OP(=O)([O-])[O-]
- S-tetradecanoyl-L-cysteinyl-[protein] (MNXM1091072; rheaG:15433)
- CoA (MNXM727276; chebi:57287), C21H32N7O16P3S, charge -4, SMILES CC(C)(COP(=O)([O-])OP(=O)([O-])OC[C@H]1O[C@@H](N2C=NC3=C2N=CN=C3N)[C@H](O)[C@@H]1OP(=O)([O-])[O-])[C@@H](O)C(=O)NCCC(=O)NCCS

The same reaction in each source database:
- Rhea 59736: L-cysteinyl-[protein] + tetradecanoyl-CoA = S-tetradecanoyl-L-cysteinyl-[protein] + CoA
